Prr5 (MGI:MGI:1924714)
GO-CAM causal activity model. Organism: Mus musculus.

Annotated activities:
- Prr5 has GTPase activator activity [sequence orthology: GO_REF:0000008]
- Prr5 acts causally upstream of or within positive regulation of phosphatidylinositol 3-kinase/protein kinase B signal transduction [mutant phenotype: PMID 21413931]
- Prr5 acts causally upstream of or within actin cytoskeleton organization [sequence orthology: GO_REF:0000008]
- Prr5 acts causally upstream of or within positive regulation of cell migration [sequence orthology: GO_REF:0000008]
- Prr5 acts causally upstream of or within positive regulation of protein phosphorylation [genetic interaction: PMID 21413931]